Organism: Bos taurus
Type: enzyme
EC: 1.3.8.6
General function: Lipid transport and metabolism
Specific function: Catalyzes the oxidative decarboxylation of glutaryl-CoA to crotonyl-CoA and CO(2) in the degradative pathway of L-lysine, L-hydroxylysine, and L-tryptophan metabolism. It uses electron transfer flavoprotein as its electron acceptor (By similarity).

Reactions:
Glutaryl-CoA => Crotonoyl-CoA + Carbon dioxide
Glutaryl-CoA + electron-transfer flavoprotein => Crotonoyl-CoA + Reduced electron-transfer flavoprotein + Carbon dioxide

Associated metabolites:
FAD; Glutaryl-CoA; Crotonoyl-CoA

Pathways:
Amino-acid metabolism; Fatty Acid Metabolism (SMP0087172); Lysine Degradation (SMP0087203); Lysine degradation.; Tryptophan Metabolism (SMP0087237)

Protein: Glutaryl-CoA dehydrogenase, mitochondrial (gene GCDH, UniProt Q2KHZ9, BMDBP00121)